Paraquat (part 10 of 11)
Mus musculus, Comparative Toxicogenomics Database, MeSH D010269

- rhyncophylline inhibits the reaction [[Paraquat results in increased lipid oxidation] which results in increased abundance of Malondialdehyde], in Kidney Tubules, Epithelial Cells, Cell Line (PMID 33838153)
- Silymarin inhibits the reaction [Paraquat results in increased lipid oxidation], in Macrophages, Cell Line (PMID 29054699)
- Silymarin inhibits the reaction [[Paraquat results in increased lipid oxidation] which results in increased abundance of Malondialdehyde], in Macrophages, Cell Line (PMID 29054699)
- Acetylcysteine inhibits the reaction [Paraquat affects lncRNA transcription], in Neurons, Cell Line, Tumor (PMID 34425375)
- Paraquat affects lncRNA transcription, in Neurons, Cell Line, Tumor (PMID 34425375)
- [Lipopolysaccharides co-treated with Paraquat] results in decreased locomotion involved in locomotory behavior (PMID 32247534)
- LRRK2 protein affects the reaction [[Lipopolysaccharides co-treated with Paraquat] results in decreased locomotion involved in locomotory behavior] (PMID 32247534)
- LRRK2 protein affects the reaction [Paraquat results in decreased locomotion involved in locomotory behavior] (PMID 32247534)
- Minocycline inhibits the reaction [Paraquat affects locomotion involved in locomotory behavior] (PMID 38189626)
- Paraquat affects locomotion involved in locomotory behavior (PMID 38189626)
- Paraquat results in decreased locomotion involved in locomotory behavior (PMID 32247534)
- Paraquat results in decreased locomotory behavior (PMID 28090784)
- [Resveratrol co-treated with Tetracyclines] inhibits the reaction [Paraquat results in decreased locomotory behavior] (PMID 28090784)
- Resveratrol inhibits the reaction [Paraquat results in decreased locomotory behavior] (PMID 28090784)
- Tetracyclines inhibits the reaction [Paraquat results in decreased locomotory behavior] (PMID 28090784)
- ADIPOQ protein inhibits the reaction [Paraquat results in increased lymphocyte chemotaxis], in Lung (PMID 25945502)
- Curcumin inhibits the reaction [Paraquat results in increased lymphocyte chemotaxis], in Lung (PMID 25461551)
- Paraquat results in increased lymphocyte chemotaxis, in Lung (PMID 25461551, 25945502)
- Paraquat results in increased lymphocyte migration, in Jejunum (PMID 34811946)
- ST2825 inhibits the reaction [Paraquat results in increased lymphocyte migration], in Jejunum (PMID 34811946)
- APOD protein inhibits the reaction [Paraquat results in increased lysosomal lumen pH elevation], in Astrocytes, Cells, Cultured (PMID 28182653)
- Paraquat results in increased lysosomal lumen pH elevation, in Astrocytes, Cells, Cultured (PMID 28182653)
- ATG5 protein affects the reaction [Paraquat results in increased lysosome organization], in Embryo, Mammalian, Fibroblasts, Cells, Cultured (PMID 22982048)
- ATG5 protein affects the reaction [[Paraquat results in increased lysosome organization] which affects the localization of Lipofuscin], in Embryo, Mammalian, Fibroblasts, Cells, Cultured (PMID 22982048)
- Paraquat results in increased lysosome organization, in Embryo, Mammalian, Fibroblasts, Cells, Cultured (PMID 22982048)
- [Paraquat results in increased lysosome organization] which affects the localization of Lipofuscin, in Embryo, Mammalian, Fibroblasts, Cells, Cultured (PMID 22982048)
- Paraquat results in increased macrophage migration, in Lung (PMID 30571954)
- resolvin D1 analog inhibits the reaction [Paraquat results in increased macrophage migration], in Lung (PMID 30571954)
- [Paraquat co-treated with Maneb] results in decreased maintenance of synapse structure, in Hippocampus (PMID 32169474)
- Poloxamer inhibits the reaction [[Paraquat co-treated with Maneb] results in decreased maintenance of synapse structure], in Hippocampus (PMID 32169474)
- Paraquat results in decreased maltose alpha-glucosidase activity, in Jejunum (PMID 34811946)
- acetovanillone inhibits the reaction [[Maneb co-treated with Paraquat] results in increased microglial cell activation], in Brain Stem, Locus Coeruleus (PMID 28202386)
- Glyburide inhibits the reaction [[Maneb co-treated with Paraquat] results in increased microglial cell activation], in Substantia Nigra, Microglia (PMID 34052309)
- Glyburide inhibits the reaction [[Paraquat co-treated with Maneb] results in increased microglial cell activation], in Locus Coeruleus (PMID 32375810)
- ITGAM protein affects the reaction [[Paraquat co-treated with Maneb] results in increased microglial cell activation], in Locus Coeruleus (PMID 32375810)
- [Lipopolysaccharides co-treated with Paraquat] results in increased microglial cell activation, in Substantia Nigra, Microglia (PMID 32247534)
- LRRK2 protein affects the reaction [[Lipopolysaccharides co-treated with Paraquat] results in increased microglial cell activation], in Substantia Nigra, Microglia (PMID 32247534)
- [Maneb co-treated with Paraquat] results in increased microglial cell activation, in Brain Stem, Locus Coeruleus (PMID 28202386)
- [Maneb co-treated with Paraquat] results in increased microglial cell activation, in Substantia Nigra, Microglia (PMID 34052309)
- Minocycline inhibits the reaction [[Paraquat results in increased microglial cell activation] which results in increased expression of AIF1 protein], in Substantia Nigra (PMID 38189626)
- Minocycline inhibits the reaction [[Paraquat results in increased microglial cell activation] which results in increased expression of AIF1 protein], in Corpus Striatum (PMID 38189626)
- [Paraquat co-treated with Maneb] results in increased microglial cell activation, in Locus Coeruleus (PMID 32375810)
- [Paraquat co-treated with Maneb] results in increased microglial cell activation, in Substantia Nigra, Microglia (PMID 29568078)
- Paraquat results in increased microglial cell activation, in Microglia, Cell Line (PMID 29441825)
- Paraquat results in increased microglial cell activation, in Substantia Nigra, Microglia (PMID 32247534)
- Paraquat results in increased microglial cell activation, in Microglia, Cell Line, Transformed (PMID 34863858)
- Paraquat results in increased microglial cell activation, in Substantia Nigra (PMID 38189626)
- Paraquat results in increased microglial cell activation, in Corpus Striatum (PMID 38189626)
- [Paraquat results in increased microglial cell activation] which results in increased expression of AIF1 protein, in Substantia Nigra (PMID 38189626)
- [Paraquat results in increased microglial cell activation] which results in increased expression of AIF1 protein, in Corpus Striatum (PMID 38189626)
- Taurine inhibits the reaction [[Paraquat co-treated with Maneb] results in increased microglial cell activation], in Substantia Nigra, Microglia (PMID 29568078)
- Paraquat affects microglial cell proliferation, in Microglia, Cell Line, Transformed (PMID 31299241)
- Paraquat results in increased mitochondrial DNA replication, in Lung (PMID 27993944)
- Paraquat affects mitochondrial membrane organization, in Brain, Mitochondrial Membranes (PMID 28090784)
- [Resveratrol co-treated with Tetracyclines] inhibits the reaction [Paraquat affects mitochondrial membrane organization], in Brain, Mitochondrial Membranes (PMID 28090784)
- Resveratrol inhibits the reaction [Paraquat affects mitochondrial membrane organization], in Brain, Mitochondrial Membranes (PMID 28090784)
- Tetracyclines inhibits the reaction [Paraquat affects mitochondrial membrane organization], in Brain, Mitochondrial Membranes (PMID 28090784)
- Paraquat results in increased mitotic S phase, in Brain, Lateral Ventricles, Neural Stem Cells, Cells, Cultured (PMID 30171970)
- Cyclophosphamide inhibits the reaction [Paraquat results in increased monocyte extravasation], in Kidney (PMID 36031164)
- Paraquat results in increased monocyte extravasation, in Kidney (PMID 36031164)
- LRRK2 protein affects the reaction [[Paraquat co-treated with Lipopolysaccharides] results in decreased motor behavior] (PMID 32247534)
- LRRK2 protein affects the reaction [Paraquat results in decreased motor behavior] (PMID 32247534)
- [MTHFR gene polymorphism affects the susceptibility to Paraquat] which results in decreased motor behavior (PMID 30726997)
- [Paraquat co-treated with Lipopolysaccharides] results in decreased motor behavior (PMID 32247534)
- Paraquat results in decreased motor behavior (PMID 32247534)
- [Paraquat affects multicellular organismal iron ion homeostasis] which results in increased abundance of Iron, in Mesencephalon (PMID 32294219)
- [SIRT6 protein mutant form results in decreased NAD+ ADP-ribosyltransferase activity] inhibits the reaction [Paraquat results in increased expression of HMOX1 mRNA], in Embryo, Mammalian, Fibroblasts, Cells, Cultured (PMID 31216030)
- Levodopa inhibits the reaction [[Maneb co-treated with Paraquat] results in decreased NADH dehydrogenase (ubiquinone) activity], in Brain, Mitochondria (PMID 23562983)
- [Maneb co-treated with Paraquat] results in decreased NADH dehydrogenase (ubiquinone) activity, in Brain, Mitochondria (PMID 23562983)
- Minocycline inhibits the reaction [[Maneb co-treated with Paraquat] results in decreased NADH dehydrogenase (ubiquinone) activity], in Brain, Mitochondria (PMID 23562983)
- Paraquat results in decreased NADH dehydrogenase (ubiquinone) activity, in Brain, Mitochondria (PMID 28090784)
- Paraquat results in increased NADH dehydrogenase (ubiquinone) activity, in Jejunum (PMID 34811946)
- [Resveratrol co-treated with Tetracyclines] inhibits the reaction [Paraquat results in decreased NADH dehydrogenase (ubiquinone) activity], in Brain, Mitochondria (PMID 28090784)
- Resveratrol inhibits the reaction [Paraquat results in decreased NADH dehydrogenase (ubiquinone) activity], in Brain, Mitochondria (PMID 28090784)
- ST2825 inhibits the reaction [Paraquat results in increased NADH dehydrogenase (ubiquinone) activity], in Jejunum (PMID 34811946)
- Tetracyclines inhibits the reaction [Paraquat results in decreased NADH dehydrogenase (ubiquinone) activity], in Brain, Mitochondria (PMID 28090784)
- tetrakis(N-methyl-4-pyridiniumyl)porphine manganese(III) complex inhibits the reaction [[Maneb co-treated with Paraquat] results in decreased NADH dehydrogenase (ubiquinone) activity], in Brain, Mitochondria (PMID 23562983)
- Paraquat results in increased necrotic cell death, in Kidney, Epithelial Cells (PMID 30562684)
- resolvin D1 analog inhibits the reaction [Paraquat results in increased necrotic cell death], in Kidney, Epithelial Cells (PMID 30562684)
- Paraquat results in increased negative regulation of aconitate hydratase activity, in Bone Marrow Cells, Macrophages, Cells, Cultured (PMID 28542246)
- Paraquat results in increased negative regulation of aconitate hydratase activity, in RAW 264.7 Cells (PMID 28542246)
- Paraquat results in increased negative regulation of canonical Wnt signaling pathway, in Sciatic Nerve (PMID 27788593)
- Paraquat results in increased negative regulation of canonical Wnt signaling pathway, in Schwann Cells, Cell Line (PMID 27788593)
- Acetylcysteine inhibits the reaction [Paraquat results in increased negative regulation of cell population proliferation], in Lateral Ventricles, Cells, Cultured (PMID 31368586)
- Paraquat promotes the reaction [MIR380 results in increased negative regulation of cell population proliferation], in Cell Line, Tumor (PMID 31368498)
- Paraquat results in increased negative regulation of cell population proliferation, in Kidney Tubules, Epithelial Cells, Cell Line (PMID 33838153)
- Paraquat results in increased negative regulation of cell population proliferation, in Lateral Ventricles, Cells, Cultured (PMID 31368586)
- rhyncophylline inhibits the reaction [Paraquat results in increased negative regulation of cell population proliferation], in Kidney Tubules, Epithelial Cells, Cell Line (PMID 33838153)
- Paraquat results in increased negative regulation of DNA-binding transcription factor activity, in Bone Marrow Cells, Macrophages, Cells, Cultured (PMID 28542246)
- Paraquat results in increased negative regulation of DNA-binding transcription factor activity, in RAW 264.7 Cells (PMID 28542246)
- Acetylcysteine inhibits the reaction [Paraquat results in increased negative regulation of glutathione peroxidase activity], in Lateral Ventricles, Cells, Cultured (PMID 31368586)
- Paraquat results in increased negative regulation of glutathione peroxidase activity, in Macrophages, Cell Line (PMID 29054699)
- Paraquat results in increased negative regulation of glutathione peroxidase activity, in Lateral Ventricles, Cells, Cultured (PMID 31368586)
- Silymarin inhibits the reaction [Paraquat results in increased negative regulation of glutathione peroxidase activity], in Macrophages, Cell Line (PMID 29054699)
- LRRK2 protein promotes the reaction [Paraquat results in increased negative regulation of locomotion involved in locomotory behavior] (PMID 31174552)
- Paraquat results in increased negative regulation of locomotion involved in locomotory behavior (PMID 31174552)
- Paraquat results in increased negative regulation of lung alveolus development, in Alveolar Epithelial Cells (PMID 36462643)
- Paraquat results in increased negative regulation of mitochondrial membrane potential, in Myocytes, Cardiac, Mitochondria (PMID 25092649)
- Paraquat results in increased negative regulation of mitochondrial membrane potential, in Kidney Tubules, Epithelial Cells, Cell Line (PMID 33838153)
- rhyncophylline inhibits the reaction [Paraquat results in increased negative regulation of mitochondrial membrane potential], in Kidney Tubules, Epithelial Cells, Cell Line (PMID 33838153)
- TOLLIP protein promotes the reaction [rhyncophylline inhibits the reaction [Paraquat results in increased negative regulation of mitochondrial membrane potential]], in Kidney Tubules, Epithelial Cells, Cell Line (PMID 33838153)
- Paraquat results in increased negative regulation of organ growth, in Liver (PMID 31174552)
- Paraquat results in increased negative regulation of superoxide dismutase activity, in Macrophages, Cell Line (PMID 29054699)
- Paraquat results in increased negative regulation of superoxide dismutase activity, in Hypothalamus (PMID 30744883)
- Paraquat results in increased negative regulation of superoxide dismutase activity, in Kidney (PMID 33838153)
- rhyncophylline inhibits the reaction [Paraquat results in increased negative regulation of superoxide dismutase activity], in Kidney (PMID 33838153)
- Silymarin inhibits the reaction [Paraquat results in increased negative regulation of superoxide dismutase activity], in Macrophages, Cell Line (PMID 29054699)
- [Paraquat co-treated with Maneb] results in increased negative regulation of synapse organization, in Hippocampus (PMID 32169474)
- Poloxamer inhibits the reaction [[Paraquat co-treated with Maneb] results in increased negative regulation of synapse organization], in Hippocampus (PMID 32169474)
- Paraquat results in decreased negative regulation of translation, in RAW 264.7 Cells (PMID 28542246)
- Paraquat results in decreased negative regulation of translation, in Bone Marrow Cells, Macrophages, Cells, Cultured (PMID 28542246)
- [Paraquat results in decreased negative regulation of translation] which results in increased expression of FTL1 protein, in RAW 264.7 Cells (PMID 28542246)
- [Paraquat results in decreased negative regulation of translation] which results in increased expression of FTL1 protein, in Bone Marrow Cells, Macrophages, Cells, Cultured (PMID 28542246)
- Paraquat results in decreased neuromuscular process controlling balance (PMID 27919828)
- Plant Extracts inhibits the reaction [Paraquat results in decreased neuromuscular process controlling balance] (PMID 27919828)
- Glyburide inhibits the reaction [[Paraquat co-treated with Maneb] affects neuron cellular homeostasis], in Locus Coeruleus (PMID 32375810)
- ITGAM protein affects the reaction [[Paraquat co-treated with Maneb] affects neuron cellular homeostasis], in Locus Coeruleus (PMID 32375810)
- [Paraquat co-treated with Maneb] affects neuron cellular homeostasis, in Locus Coeruleus (PMID 32375810)
- 3-(2,4-dichloro-5-methoxyphenyl)-2-sulfanyl-4(3H)-quinazolinone inhibits the reaction [Paraquat results in increased neuron death], in Substantia Nigra (PMID 35511227)
- DNM1L protein affects the reaction [Paraquat results in increased neuron death], in Substantia Nigra (PMID 35511227)
- Glyburide inhibits the reaction [[Maneb co-treated with Paraquat] results in increased neuron death], in Substantia Nigra, Dopaminergic Neurons (PMID 34052309)
- Glyburide inhibits the reaction [[Maneb co-treated with Paraquat] results in increased neuron death], in Corpus Striatum, Dopaminergic Neurons (PMID 34052309)
- leucine methyl ester inhibits the reaction [[Paraquat co-treated with Maneb] results in increased neuron death], in Embryo, Mammalian, Mesencephalon, Neuroglia, Cells, Cultured (PMID 29568078)
- Lipopolysaccharides promotes the reaction [Paraquat results in increased neuron death], in Substantia Nigra, Dopaminergic Neurons (PMID 32247534)
- LRRK2 protein affects the reaction [Lipopolysaccharides promotes the reaction [Paraquat results in increased neuron death]], in Substantia Nigra, Dopaminergic Neurons (PMID 32247534)
- LRRK2 protein affects the reaction [Paraquat results in increased neuron death], in Substantia Nigra, Dopaminergic Neurons (PMID 32247534)
- [Maneb co-treated with Paraquat] results in increased neuron death, in Substantia Nigra, Dopaminergic Neurons (PMID 34052309)
- [Maneb co-treated with Paraquat] results in increased neuron death, in Corpus Striatum, Dopaminergic Neurons (PMID 34052309)
- Minocycline inhibits the reaction [Paraquat results in increased neuron death], in Brain, Dopaminergic Neurons (PMID 38189626)
- [Paraquat co-treated with Maneb] results in increased neuron death, in Substantia Nigra, Dopaminergic Neurons (PMID 29568078)
- [Paraquat co-treated with Maneb] results in increased neuron death, in Embryo, Mammalian, Mesencephalon, Neuroglia, Cells, Cultured (PMID 29568078)
- Paraquat results in increased neuron death, in Substantia Nigra, Dopaminergic Neurons (PMID 32247534)
- Paraquat results in increased neuron death, in Brain, Dopaminergic Neurons (PMID 38189626)
- Paraquat results in increased neuron death, in Substantia Nigra (PMID 35511227)
- Paraquat results in increased neuron death, in Neostriatum (PMID 35511227)
- Taurine inhibits the reaction [[Paraquat co-treated with Maneb] results in increased neuron death], in Substantia Nigra, Dopaminergic Neurons (PMID 29568078)
- Taurine inhibits the reaction [[Paraquat co-treated with Maneb] results in increased neuron death], in Embryo, Mammalian, Mesencephalon, Neuroglia, Cells, Cultured (PMID 29568078)
- [ARL6IP5 protein affects the susceptibility to Paraquat] which affects neuron development, in Substantia Nigra (PMID 28428137)
- Paraquat results in increased neutrophil migration, in Kidney (PMID 30562684)
- resolvin D1 analog inhibits the reaction [Paraquat results in increased neutrophil migration], in Kidney (PMID 30562684)
- Oleanolic Acid inhibits the reaction [[Paraquat affects nitric oxide metabolic process] which results in increased abundance of Nitrites], in Lung (PMID 21801858)
- Paraquat affects nitric oxide metabolic process, in Lung (PMID 21801858)
- [Paraquat affects nitric oxide metabolic process] which results in increased abundance of Nitrites, in Lung (PMID 21801858)
- Paraquat results in decreased nucleus organization, in Substantia Nigra, Neurons (PMID 29071302)
- ATG7 protein affects the reaction [Paraquat results in increased palmitic acid biosynthetic process], in Keratinocytes, Cells, Cultured (PMID 28012437)
- Paraquat results in increased palmitic acid biosynthetic process, in Keratinocytes, Cells, Cultured (PMID 28012437)
- Lithium Chloride inhibits the reaction [Paraquat results in decreased peripheral nervous system myelin maintenance], in Sciatic Nerve (PMID 27788593)
- Paraquat results in decreased peripheral nervous system myelin maintenance, in Sciatic Nerve (PMID 27788593)
- Paraquat results in decreased phagophore, in Lung (PMID 30744607)
- tetramethylpyrazine inhibits the reaction [Paraquat results in decreased phagophore], in Lung (PMID 30744607)
- Acetylcysteine inhibits the reaction [Paraquat results in increased positive regulation of apoptotic process], in Lateral Ventricles, Cells, Cultured (PMID 31368586)
- Paraquat promotes the reaction [MIR380 results in increased positive regulation of apoptotic process], in Cell Line, Tumor (PMID 31368498)
- Paraquat results in increased positive regulation of apoptotic process, in Macrophages, Cell Line (PMID 29054699)
- Paraquat results in increased positive regulation of apoptotic process, in Kidney (PMID 33838153)
- Paraquat results in increased positive regulation of apoptotic process, in Lateral Ventricles, Cells, Cultured (PMID 31368586)
- rhyncophylline inhibits the reaction [Paraquat results in increased positive regulation of apoptotic process], in Kidney (PMID 33838153)
- Silymarin inhibits the reaction [Paraquat results in increased positive regulation of apoptotic process], in Macrophages, Cell Line (PMID 29054699)
- Acetylcysteine inhibits the reaction [Paraquat results in increased positive regulation of autophagy], in Lateral Ventricles, Cells, Cultured (PMID 31368586)
- Paraquat results in increased positive regulation of autophagy, in Myocytes, Cardiac (PMID 25092649)
- Paraquat results in increased positive regulation of autophagy, in Lateral Ventricles, Cells, Cultured (PMID 31368586)
- Paraquat results in decreased positive regulation of cardiac muscle contraction, in Myocytes, Cardiac, Cells, Cultured (PMID 27442881)
- Curcumin inhibits the reaction [Paraquat results in increased positive regulation of cell death], in Lung (PMID 25461551)
- Estradiol inhibits the reaction [Paraquat results in increased positive regulation of cell death], in Myoblasts, Cell Line (PMID 21215799)
- Fulvestrant inhibits the reaction [Resveratrol inhibits the reaction [Paraquat results in increased positive regulation of cell death]], in Myoblasts, Cell Line (PMID 21215799)
- mitoquinone inhibits the reaction [Paraquat results in increased positive regulation of cell death], in Kidney (PMID 38237652)
- [Paraquat co-treated with Maneb] results in increased positive regulation of cell death, in Corpus Striatum, Neurons (PMID 24486957)
- Paraquat results in increased positive regulation of cell death, in Myocytes, Cardiac (PMID 25092649)
- Paraquat results in increased positive regulation of cell death, in Lung, Epithelial Cells, Cell Line (PMID 9038912)
- Paraquat results in increased positive regulation of cell death, in Myoblasts, Cell Line (PMID 21215799)
- Paraquat results in increased positive regulation of cell death, in Adipocytes, White, Cells, Cultured (PMID 26355396)
- Paraquat results in increased positive regulation of cell death, in Lung (PMID 25461551)
- Resveratrol inhibits the reaction [Paraquat results in increased positive regulation of cell death], in Myoblasts, Cell Line (PMID 21215799)
- [Paraquat co-treated with Tretinoin] results in increased positive regulation of cell differentiation, in Cell Line, Tumor (PMID 20609355)
- [MTHFR gene polymorphism affects the susceptibility to Paraquat] which results in increased positive regulation of cellular response to oxidative stress, in Corpus Striatum (PMID 30726997)
- Paraquat results in increased positive regulation of collagen biosynthetic process, in Lung (PMID 26345256)
- Paraquat results in increased positive regulation of corticosterone secretion, in Blood (PMID 31174552)
- Paraquat results in increased positive regulation of corticosterone secretion, in Serum (PMID 30744883)
- Paraquat results in increased positive regulation of cytokine production involved in inflammatory response, in Serum (PMID 36108500)
- Paraquat results in increased positive regulation of cytokine production involved in inflammatory response, in Mesencephalon (PMID 36108500)
- Paraquat results in increased positive regulation of epithelial to mesenchymal transition, in Lung (PMID 35817254)
- enterotoxin C, staphylococcal analog inhibits the reaction [Paraquat results in increased positive regulation of fibroblast proliferation], in Lung (PMID 26099602)
- Paraquat results in increased positive regulation of fibroblast proliferation, in Lung (PMID 26099602)
- Paraquat results in increased positive regulation of histone H3-K27 acetylation, in Embryo, Mammalian, Fibroblasts, Cells, Cultured (PMID 31216030)
- SIRT6 protein promotes the reaction [Paraquat results in increased positive regulation of histone H3-K27 acetylation], in Embryo, Mammalian, Fibroblasts, Cells, Cultured (PMID 31216030)
- ethyl 6-(N-(2-chloro-4-fluorophenyl)sulfamoyl)cyclohex-1-ene-1-carboxylate inhibits the reaction [Paraquat results in increased positive regulation of inflammatory response], in Microglia, Cell Line, Transformed (PMID 30584891)
- HSPD1 protein promotes the reaction [Paraquat results in increased positive regulation of inflammatory response], in Microglia, Cell Line, Transformed (PMID 30584891)
- Paraquat results in increased positive regulation of inflammatory response, in Microglia, Cell Line, Transformed (PMID 30584891)
- APOD protein inhibits the reaction [Paraquat results in increased positive regulation of lysosomal membrane permeability], in Astrocytes, Cells, Cultured (PMID 28182653)
- Paraquat results in increased positive regulation of lysosomal membrane permeability, in Astrocytes, Cells, Cultured (PMID 28182653)
- ADIPOQ protein inhibits the reaction [Paraquat results in increased positive regulation of macrophage chemotaxis], in Lung (PMID 25945502)
- Curcumin inhibits the reaction [Paraquat results in increased positive regulation of macrophage chemotaxis], in Lung (PMID 25461551)
- Paraquat results in increased positive regulation of macrophage chemotaxis, in Lung (PMID 25461551, 25945502)
- [MTHFR gene polymorphism affects the susceptibility to Paraquat] which results in increased positive regulation of microglial cell activation, in Substantia Nigra, Microglia (PMID 30726997)
- [Paraquat co-treated with Maneb] results in increased positive regulation of microglial cell activation, in Hippocampus (PMID 32169474)
- Paraquat results in increased positive regulation of microglial cell activation, in Microglia, Cell Line, Transformed (PMID 31299241)
- Poloxamer inhibits the reaction [[Paraquat co-treated with Maneb] results in increased positive regulation of microglial cell activation], in Hippocampus (PMID 32169474)
- Paraquat results in increased positive regulation of microglial cell migration, in Microglia, Cell Line, Transformed (PMID 31299241)
- Paraquat results in increased positive regulation of mitochondrial depolarization, in Cartilage, Articular, Chondrocytes, Cells, Cultured (PMID 26108578)
- ADIPOQ protein inhibits the reaction [Paraquat results in increased positive regulation of myofibroblast differentiation], in Lung (PMID 25945502)
- Paraquat results in increased positive regulation of myofibroblast differentiation, in Lung (PMID 25945502)
- [Paraquat co-treated with Maneb] results in increased positive regulation of neuron death, in Pars Compacta, Dopaminergic Neurons (PMID 32169474)
- Paraquat results in increased positive regulation of neuron death, in Substantia Nigra, Dopaminergic Neurons (PMID 28215578)
- [Paraquat results in increased positive regulation of neuron death] which results in decreased expression of TH protein, in Substantia Nigra, Dopaminergic Neurons (PMID 28215578)
- [Paraquat results in increased positive regulation of neuron death] which results in decreased expression of TH protein, in Corpus Striatum, Presynaptic Terminals (PMID 28215578)
- Poloxamer inhibits the reaction [[Paraquat co-treated with Maneb] results in increased positive regulation of neuron death], in Pars Compacta, Dopaminergic Neurons (PMID 32169474)
- Curcumin inhibits the reaction [Paraquat results in increased positive regulation of neutrophil extravasation], in Lung (PMID 25461551)
- IL17A protein promotes the reaction [Paraquat results in increased positive regulation of neutrophil extravasation], in Lung (PMID 28600744)
- Paraquat results in increased positive regulation of neutrophil extravasation, in Lung (PMID 25461551, 28600744)
- naringin inhibits the reaction [Paraquat affects positive regulation of neutrophil migration], in Lung (PMID 23603004)
- Paraquat affects positive regulation of neutrophil migration, in Lung (PMID 23603004)
- Curcumin inhibits the reaction [Paraquat results in increased positive regulation of nitric oxide biosynthetic process], in Lung (PMID 25461551)
- Paraquat results in increased positive regulation of nitric oxide biosynthetic process, in Lung (PMID 25461551)
- Paraquat results in increased positive regulation of nitric oxide biosynthetic process, in Hypothalamus (PMID 30744883)
- Paraquat results in increased positive regulation of NLRP3 inflammasome complex assembly, in Macrophages, Cell Line (PMID 29054699)
